Pathway figure: Integrated Analysis of Transcriptome and Metabolome Reveals Distinct Responses of Pelteobagrus fulvidraco against Aeromonas veronii Infection at Invaded and Recovering Stage
Paper: Integrated Analysis of Transcriptome and Metabolome Reveals Distinct Responses of Pelteobagrus fulvidraco against Aeromonas veronii Infection at Invaded and Recovering Stage. Xianhui Ning, et al. Int J Mol Sci. 2022 Sep;23(17):10121. PMC9456318, F3

Caption: TCA cycle pathway enriched by both genes and metabolites in group IN (a) and RE (b). Based on the pathway model in integrated analysis between transcriptome and metabolome of Aeromonas veronii-yellow catfish, TCA cycle pathway was enriched by both genes and metabolites at invaded stage and recovering stage. For convenience, “IN”, and “RE” indicate the A. veronii-infected groups at invaded stage and recovering stage, respectively.
